EC 1.1.1.97: 3-hydroxybenzyl-alcohol dehydrogenase (BRENDA)
Reaction: 3-Hydroxybenzyl alcohol + NADP+ = 3-Hydroxybenzaldehyde + NADPH + H+
Class: Oxidoreductases > Acting on the CH-OH group of donors > With NAD+ or NADP+ as acceptor
Synonyms: m-hydroxybenzyl alcohol (NADP) dehydrogenase, m-hydroxybenzyl alcohol dehydrogenase, m-hydroxybenzylalcohol dehydrogenase
KEGG pathways: Biosynthesis of secondary metabolites; Glycolysis / Gluconeogenesis; Microbial metabolism in diverse environments; Pyruvate metabolism

Hopper, D.J.; Kemp, P.D. Regulation of enzymes of the 3,5-xylenol-degradative pathway in Pseudomonas putida: evidence for a plasmid (1980), J. Bacteriol., 142, 21-26.
Organisms: Pseudomonas putida
Substrates and products: 3-hydroxybenzyl alcohol + NADP+ -> 3-hydroxybenzaldehyde + NADPH
Specific activity: 0.57 µmol/min/mg (enzyme activity in crude extracts from cells grown on 3,5-xylenol); 0.65 µmol/min/mg (enzyme activity in crude extracts from cells grown on 3-hydroxy-5-methylbenzoate); 0.7 µmol/min/mg (enzyme activity in crude extracts from cells grown on gentisate); 0.78 µmol/min/mg (enzyme activity in crude extracts from cells grown on m-hxdroxybenzoate)

Scott, R.E.; Lam, K.S.; Gaucher, G.M. Stabilization and purification of the secondary metabolism specific enzyme, m-hydroxybenzylalcohol dehydrogenase (1986), Can. J. Microbiol., 32, 167-175.
Organisms: Penicillium urticae
Natural substrates and products: 3-hydroxybenzyl alcohol + NADP+ <=> 3-hydroxybenzaldehyde + NADPH
Activators (+): dithiothreitol (1.0 mM and 10 mM, 56% increase in activity, enzyme activity in cell extracts)
Specific activity: 522 µmol/min/mg
Subunits: tetramer (4 * 36000, SDS-PAGE)
Molecular weight: 36000 Da (4 * 36000, SDS-PAGE)
Stability: 14 min half-life of crude enzyme at 30°C in 100 mM Tris-HCl, pH 7.6, half-life is increased to 77 and 80 min by 2 mM MnCl2 and FeCl3 respectively, 3 mM NADPH increase half-life to 146 min
Purification: ammonium sulfate, Bio-Gel A, 2',5'-ADP-agarose, DEAE-Sephacell, 2',5'-ADP-agarose

Gaucher, G.M. meta-Hydroxybenzyl-alcohol dehydrogenase (1975), Methods Enzymol., 43, 540-548.
Organisms: Penicillium urticae
Natural substrates and products: 3-hydroxybenzyl alcohol + NADP+ <=> 3-hydroxybenzaldehyde + NADPH
Substrates and products: 3-hydroxybenzyl alcohol + NADP+ <=> 3-hydroxybenzaldehyde + NADPH (reduction of 3-hydroxybenzaldehyde is clearly favoured); 3-methoxybenzyl alcohol + NADP+ <=> 3-methoxybenzaldehyde + NADPH; 4-hydroxybenzyl alcohol + NADP+ <=> 4-hydroxybenzaldehyde + NADPH (10% activity compared to 3-hydroxybenzyl alcohol); benzyl alcohol + NADP+ <=> benzaldehyde + NADPH (20% activity compared to 3-hydroxybenzyl alcohol); ethanol + NADP+ <=> acetaldehyde + NADPH + H+ (29% activity compared to 3-hydroxybenzyl alcohol)
Inhibitors (-): diethyldicarbonate (81% inhibition, NADP+ protects partly from inhibition); iodoacetic acid (54% inhibition, NADPH and NADP+ protect from inhibition)
KM: 0.05 mM for 3-Hydroxybenzyl alcohol
pH optimum: 7.6
Purification: streptomycin sulfate, ammonium sulfate, Sephadex G-200, 6.55fold purification

Forrester, P.I.; Gaucher, G.M. m-hydroxybenzyl alcohol dehydrogenase from Penicillium uricae (1972), Biochemistry, 11, 1108-1114.
Organisms: Penicillium urticae
Natural substrates and products: 3-hydroxybenzyl alcohol + NADP+ -> 3-hydroxybenzaldehyde + NADPH
Substrates and products: 3-methoxybenzyl alcohol + NADP+ -> 3-methoxybenzaldehyde + NADPH; 4-hydroxybenzyl alcohol + NADP+ -> 4-hydroxybenzaldehyde + NADPH; benzyl alcohol + NADP+ -> benzaldehyde + NADPH
Inhibitors (-): diethyldicarbonate; iodoacetic acid
Molecular weight: 120000 Da (sedimentation equilibrium)
pH optimum: 7.6